Organism: Homo sapiens
Source: TRRUST v2
Content: regulatory links found by sentence-based text mining and checked by hand

Repressed targets (1):
- HOXB8 (homeobox B8): PMID 18534812

Transcription factor: HOXC9 (homeobox C9)
